FMN biosynthesis in Saccharolobus solfataricus (strain ATCC 35092 / DSM 1617 / JCM 11322 / P2) (Sulfolobus solfataricus)

Class: Cofactor biosynthesis

Sub-pathway: FMN from riboflavin (CTP route)
Step 1 of 1: Riboflavin kinase, gene ribK (SSO0955), UniProt Q97ZG3, EC 2.7.1.161
  riboflavin + CTP = CDP + FMN + H(+) [RHEA:25021]
  Cofactors: Mg(2+)
  Evidence for the pathway: by sequence model
